O-acetylcarnitine (Homo sapiens): relations recorded in HumanCyc
These relations were computed from reaction records, so a cited paper may support only one of the underlying steps.

O-acetylcarnitine is produced from (R)-carnitine; acetyl-CoA(4-).